deacetylipecoside synthase
Rhea reaction RHEA:12296

Enzyme classification: EC 3.5.99.16, deacetylipecoside synthase
Equation: deacetylipecoside + H2O = secologanin + dopamine
Left side:
- deacetylipecoside [deacetylipecoside(1+)]: CHEBI:58379; formula C25H34NO11, charge 1; SMILES C=C[C@H]1[C@H](O[C@@H]2O[C@H](CO)[C@@H](O)[C@H](O)[C@H]2O)OC=C(C(=O)OC)[C@H]1C[C@H]1[NH2+]CCc2cc(O)c(O)cc21
- H2O [water]: CHEBI:15377; formula H2O, charge 0; SMILES O
Right side:
- secologanin [(−)-secologanin]: CHEBI:18002; formula C17H24O10, charge 0; SMILES C=C[C@H]1[C@H](O[C@@H]2O[C@H](CO)[C@@H](O)[C@H](O)[C@H]2O)OC=C(C(=O)OC)[C@H]1CC=O
- dopamine [dopaminium(1+)]: CHEBI:59905; formula C8H12NO2, charge 1; SMILES [NH3+]CCc1ccc(O)c(O)c1
Reaction SMILES (left to right): [H][C@]1(C[C@]2([H])C(C(=O)OC)=CO[C@@H](O[C@@H]3O[C@H](CO)[C@@H](O)[C@H](O)[C@H]3O)[C@@H]2C=C)[NH2+]CCC2=C1C=C(O)C(O)=C2.[H]O[H]>>C=C[C@H]1[C@H](O[C@@H]2O[C@H](CO)[C@@H](O)[C@H](O)[C@H]2O)OC=C(C(=O)OC)[C@H]1CC=O.[NH3+]CCC1=CC=C(O)C(O)=C1
Status: approved, chemically balanced.
Gene Ontology function: GO:0050557 deacetylipecoside synthase activity
Cross-references: MetaCyc 4.3.3.4-RXN; KEGG R05749
Comment: Published in: DeEknamkul, W., Ounaroon, A., Tanahashi, T., Kutchan, T. and Zenk, M.H. Enzymatic condensation of dopamine and secologanin by cell-free extracts of Alangium lamarckii. Phytochemistry 45 (1997) 477–484.
